MNXR178906: TRANS-RXNAVI-26524.ce.brachyexp.CPD0-1050_CPD0-1050

Reaction: PMF [side 1] + octyl alpha-D-mannopyranoside [side 1] = PMF [side 2] + octyl alpha-D-mannopyranoside [side 2]
Mass and charge balanced. Transport between compartments.
Compounds:
- PMF (MNXM01; mnx:PMF), H, charge 1, SMILES [H+]
- octyl alpha-D-mannopyranoside (MNXM65379; metacycM:CPD0-1050), C14H28O6, charge 0, SMILES CCCCCCCCO[C@H]1O[C@H](CO)[C@@H](O)[C@H](O)[C@@H]1O

The same reaction in each source database:
- ModelSEED rxn29620 (TRANS-RXNAVI-26524.ce.brachyexp.CPD0-1050_CPD0-1050): H+ [outside] + Manp-alpha-octyl [outside] = H+ [inside] + Manp-alpha-octyl [inside]
